Subunit: DCUN1D1
Organism: Homo sapiens

Complexes listed under this subunit:
1. DCUN1D1 x4 [PDB; PDB:6b5q, PDB:5ufi]